Dietary Fats
Gallus gallus, Comparative Toxicogenomics Database, MeSH D004041

Dietary Fats results in increased expression of mRNA:
- CPT1A, LPL, PPARG (PMID 33010594)

Interactions in context:
- [Dietary Fats co-treated with bisphenol A] results in increased expression of ACACA mRNA (PMID 33010594)
- [bisphenol A co-treated with Dietary Fats] affects the expression of APOV1 mRNA (PMID 33010594)
- bisphenol A affects the reaction [Dietary Fats results in increased expression of CPT1A mRNA] (PMID 33010594)
- [bisphenol A co-treated with Dietary Fats] affects the expression of CREB1 mRNA (PMID 33010594)
- [Dietary Fats co-treated with bisphenol A] results in increased expression of ESR1 mRNA (PMID 33010594)
- [Dietary Fats co-treated with bisphenol A] results in increased expression of ESR1 protein (PMID 33010594)
- [Dietary Fats co-treated with bisphenol A] results in increased expression of FASN mRNA (PMID 33010594)
- bisphenol A inhibits the reaction [Dietary Fats results in increased expression of LPL mRNA] (PMID 33010594)
- bisphenol A promotes the reaction [Dietary Fats results in increased expression of PPARG mRNA] (PMID 33010594)
- [Dietary Fats co-treated with bisphenol A] results in increased expression of SREBF1 mRNA (PMID 33010594)

Effects on cell and tissue processes:
- [Dietary Fats co-treated with bisphenol A] affects cholesterol metabolic process, in Abdominal Fat (PMID 33010594)
- [[Dietary Fats co-treated with bisphenol A] affects cholesterol metabolic process] which results in increased abundance of Cholesterol, in Abdominal Fat (PMID 33010594)
- bisphenol A promotes the reaction [Dietary Fats results in decreased glutathione peroxidase activity], in Abdominal Fat (PMID 33010594)
- Dietary Fats results in decreased glutathione peroxidase activity, in Abdominal Fat (PMID 33010594)
- [bisphenol A co-treated with Dietary Fats] affects lipid catabolic process, in Abdominal Fat (PMID 33010594)
- [[bisphenol A co-treated with Dietary Fats] affects lipid catabolic process] which results in increased abundance of Malondialdehyde, in Abdominal Fat (PMID 33010594)
- bisphenol A promotes the reaction [Dietary Fats results in decreased superoxide dismutase activity], in Abdominal Fat (PMID 33010594)
- Dietary Fats results in decreased superoxide dismutase activity, in Abdominal Fat (PMID 33010594)
- [Dietary Fats co-treated with bisphenol A] affects triglyceride metabolic process, in Abdominal Fat (PMID 33010594)
- [[Dietary Fats co-treated with bisphenol A] affects triglyceride metabolic process] which results in increased abundance of Triglycerides, in Abdominal Fat (PMID 33010594)
